Activated Wnt/Frizzled pathway
Key event 2172, AOP-Wiki

Level of organisation: Cellular
Upstream events: Increase, Oxidative Stress
Downstream events: increased，Vascular endothelial dysfunction

Part of:
- The AOP framework on ROS-mediated oxidative stress induced vascular disrupting effects (AOP 511, as key event)